SynGO synapse annotation of Rapgef4
Organism: Rattus norvegicus
Type: Gene Ontology causal activity model
Rationale: Fig.2: "Epac2 activation induces dendritic spine shrinkage, reduces presynaptic contact and enhances spine motility and turnover" - "To determine the requirement for Epac2 for basal and 8-CPT-induced spine morphology, we knocked down endogenous Epac2. Neurons were transfected with Epac2-specific shRNA that coexpressed GFP; in RNAi-expressing neurons, 8-CPT was incapable of inducing spine shrinkage, demonstrating that normal levels of Epac2 expression were required for 8-CPT-dependent spine shrinkage (Fig. 2a-b). Epac2 knockdown caused increased basal average spine area. This effect was rescued by overexpression of a "rescue Epac2" mutant, in which 3 silent point mutations have been introduced to render it RNAi-insensitive, demonstrating the specificity of the knockdown (Fig. 2a-b). RNAi knockdown of Epac2 did not affect spine density (Supplementary Fig. 6d-e)." Fig.5: "Dopamine D1/D5-like receptors modulate Rap activity, spine morphology, and GluR2 surface expression" - "In the presence of Epac2 RNAi, the effect of SKF-38393 on dendritic spines was occluded (Fig. 5c-d); treatment with SKF-38393 did not affect linear density (Supplementary Fig. 6e). Furthermore, SKF-38393 caused a significant reduction in surface GluR2 on spines (Fig. 5c, e) (*P<0.001). This effect required Epac2, as it did not occur when Epac2 was knocked down." Fig.8: "Epac2 missense mutants affect spine morphology". Experimental description: - "Dissociated cultures of primary cortical neurons were prepared from E18 Sprague-Dawley rat embryos and cultured as described1." - "Coimmunoprecipitation from cortical pyramidal neurons were carried out essentially as described above..."

Annotated activities:
1. activity of Rapgef4 [RNAi, cell-based assay, confocal microscopy: PMID 19734897]
   part of: regulation of postsynapse organization (occurs in glutamatergic synapse (part of cerebral cortex)) [PMID 19734897]

Gene products: Rapgef4